MNXR156896: EX lvstacid(e)

Reaction: 7-[2,6-dimethyl-8-(2-methyl-1-oxobutoxy)-1,2,6,7,8,8a-hexahydronaphthalen-1-yl]-3,5-dihydroxyheptanoic acid (MNXM489298) [side 1] = 7-[2,6-dimethyl-8-(2-methyl-1-oxobutoxy)-1,2,6,7,8,8a-hexahydronaphthalen-1-yl]-3,5-dihydroxyheptanoic acid (MNXM489298) [side 2]
Mass and charge balanced. Transport between compartments.
Compounds:
- 7-[2,6-dimethyl-8-(2-methyl-1-oxobutoxy)-1,2,6,7,8,8a-hexahydronaphthalen-1-yl]-3,5-dihydroxyheptanoic acid (MNXM489298; chebi:94971), C24H38O6, charge 0, SMILES CCC(C)C(=O)OC1CC(C)C=C2C=CC(C)C(CCC(O)CC(O)CC(=O)O)C21

The same reaction in each source database:
- BiGG EX_lvstacid_e (EX lvstacid(e)): Lovastatin-hydroxyacid form [model boundary] = Lovastatin-hydroxyacid form [extracellular]
- BiGG LVSTACIDitr: Lovastatin-hydroxyacid form [endoplasmic reticulum] = Lovastatin-hydroxyacid form [cytosol]
